RHEA:82063: L-tryptophyl-tRNA(Trp) + acetyl-CoA = N-acetyl-L-tryptophyl-tRNA(Trp) + CoA

Left side:
- L-tryptophyl-tRNA(Trp): GENERIC:9705; reactive part 3'-(L-tryptophyl)adenylyl group (CHEBI:78535)
- acetyl-CoA [acetyl-CoA(4−)]: CHEBI:57288; formula C23H34N7O17P3S, charge -4; SMILES CC(=O)SCCNC(=O)CCNC(=O)[C@H](O)C(C)(C)COP(=O)([O-])OP(=O)([O-])OC[C@H]1O[C@@H](n2cnc3c(N)ncnc32)[C@H](O)[C@@H]1OP(=O)([O-])[O-]
Right side:
- N-acetyl-L-tryptophyl-tRNA(Trp): GENERIC:19803; reactive part 3'-(N-acetyl-L-tryptophyl)adenylyl residue (CHEBI:232068)
- CoA [coenzyme A(4−)]: CHEBI:57287; formula C21H32N7O16P3S, charge -4; SMILES CC(C)(COP(=O)([O-])OP(=O)([O-])OC[C@H]1O[C@@H](n2cnc3c(N)ncnc32)[C@H](O)[C@@H]1OP(=O)([O-])[O-])[C@@H](O)C(=O)NCCC(=O)NCCS
Reaction SMILES (left to right): *P(=O)([O-])OC[C@H]1O[C@@H](N2C=NC3=C2N=CN=C3N)[C@H](O)[C@@H]1OC(=O)[C@@H](N)CC1=CNC2=C1C=CC=C2.CC(=O)SCCNC(=O)CCNC(=O)[C@H](O)C(C)(C)COP(=O)([O-])OP(=O)([O-])OC[C@H]1O[C@@H](N2C=NC3=C2N=CN=C3N)[C@H](O)[C@@H]1OP(=O)([O-])[O-]>>*P(=O)([O-])OC[C@H]1O[C@@H](N2C=NC3=C2N=CN=C3N)[C@H](O)[C@@H]1OC(=O)[C@H](CC1=CNC2=C1C=CC=C2)NC(C)=O.CC(C)(COP(=O)([O-])OP(=O)([O-])OC[C@H]1O[C@@H](N2C=NC3=C2N=CN=C3N)[C@H](O)[C@@H]1OP(=O)([O-])[O-])[C@@H](O)C(=O)NCCC(=O)NCCS
Status: approved, chemically balanced.
Specific form of: L-alpha-aminoacyl-tRNA + acetyl-CoA = N-acetyl-L-alpha-aminoacyl-tRNA + CoA + H(+) (RHEA:82059)

Literature: PMID:29777131
